Candidate Homo sapiens genes, from OCR of the figure and alias matching: INSR, IRS1, GSK3B

Caption: Insulin regulates the metabolism of glucose, fatty acids, proteins, and glucose uptake through the PI3K/AKT pathway. The insulin signaling’s Ras/MEK/ERK wing regulates cell proliferation and mitogenesis
Paper: Heme oxygenase, biliverdin reductase, and bilirubin pathways regulate oxidative stress and insulin resistance: a focus on diabetes and therapeutics. Wang-Hsin Lee, et al. Clin Sci (Lond). 2025 Jan;139(2). PMC12204025, F2
Pathway figure: Canonical insulin signaling pathway
